# AXL (AXL receptor tyrosine kinase)

Organism: Homo sapiens
Source: PhosphoSitePlus kinase-substrate dataset
Notation: residue and position, then seven residues on each side, with modifiable residues in lower case

Substrates (13):
- MLKL (mixed lineage kinase domain like pseudokinase): Y376 DRVkstAyLSPQELE in PK_Tyr_Ser-Thr (in vivo)
- FYN (FYN proto-oncogene, Src family tyrosine kinase): Y420 RLIEDNEytARQGAk in PK_Tyr_Ser-Thr (in vivo)
- YES1 (YES proto-oncogene 1, Src family tyrosine kinase): Y426 RLIEDNEytARQGAk in PK_Tyr_Ser-Thr (in vivo)
- LYN (LYN proto-oncogene, Src family tyrosine kinase): Y397 RVIEDNEytAREGAk in PK_Tyr_Ser-Thr (in vivo)
- STAT3 (signal transducer and activator of transcription 3): Y705 DPGsAAPyLktKFIC (in vivo)
- ELMO2 (engulfment and cell motility 2): Y713 IPKEPssyDFVyHyG (in vivo)
- LCK (LCK proto-oncogene, Src family tyrosine kinase): Y394 RLIEDNEytAREGAk in PK_Tyr_Ser-Thr (in vivo)
- HCK (HCK proto-oncogene, Src family tyrosine kinase): Y411 RVIEDNEytAREGAk in PK_Tyr_Ser-Thr (in vivo)
- STAT5B (signal transducer and activator of transcription 5B): Y699 tAkAVDGyVkPQIkQ (in vivo)
- SRC (SRC proto-oncogene, non-receptor tyrosine kinase): Y419 RLIEDNEytARQGAk in PK_Tyr_Ser-Thr (in vivo)
- STAT5A (signal transducer and activator of transcription 5A): Y694 LAkAVDGyVkPQIkQ (in vivo)
- AKT1 (AKT serine/threonine kinase 1): S473 RPHFPQFsysAsGtA in Pkinase_C (in vivo); T308 kDGAtMKtFCGtPEy in Pkinase (in vivo)
- ELMO1 (engulfment and cell motility 1): Y724 PsNyDFVyDCN____ (in vitro); Y720 IPKEPsNyDFVyDCN (in vivo and in vitro)
